Phospholipid metabolism in Homo sapiens (Human) (part 2 of 2)

Class: Lipid metabolism

Member: Membrane-bound glycerophospholipid O-acyltransferase 1, gene MBOAT1, UniProt Q6ZNC8, EC 2.3.1.-, 2.3.1.23, 2.3.1.n7, 2.3.1.n6
  a 1-acyl-sn-glycero-3-phospho-L-serine + an acyl-CoA => a 1,2-diacyl-sn-glycero-3-phospho-L-serine + CoA [RHEA:33191] PMID:18772128
  a 1-acyl-sn-glycero-3-phosphocholine + an acyl-CoA => a 1,2-diacyl-sn-glycero-3-phosphocholine + CoA [RHEA:12937] PMID:18772128
  a 1-acyl-sn-glycero-3-phosphoethanolamine + an acyl-CoA => a 1,2-diacyl-sn-glycero-3-phosphoethanolamine + CoA [RHEA:32995]
  1-(9Z-octadecenoyl)-sn-glycero-3-phospho-L-serine + (9Z)-octadecenoyl-CoA => 1,2-di-(9Z)-octadecenoyl-sn-glycero-3-phospho-L-serine + CoA [RHEA:37407] PMID:18772128
  1-(9Z-octadecenoyl)-sn-glycero-3-phospho-L-serine + octadecanoyl-CoA => 1-(9Z-octadecenoyl)-2-octadecanoyl-sn-glycero-3-phospho-L-serine + CoA [RHEA:37403] PMID:18772128
  1-(9Z-octadecenoyl)-sn-glycero-3-phospho-L-serine + (9Z)-hexadecenoyl-CoA => 1-(9Z-octadecenoyl)-2-(9Z-hexadecenoyl)-sn-glycero-3-phospho-L-serine + CoA [RHEA:37399] PMID:18772128
  1-(9Z-octadecenoyl)-sn-glycero-3-phospho-L-serine + (9Z,12Z)-octadecadienoyl-CoA => 1-(9Z-octadecenoyl)-2-(9Z,12Z-octadienoyl)-sn-glycero-3-phospho-L-serine + CoA [RHEA:37375] PMID:18772128
  1-hexadecanoyl-sn-glycero-3-phosphocholine + (9Z)-octadecenoyl-CoA => 1-hexadecanoyl-2-(9Z-octadecenoyl)-sn-glycero-3-phosphocholine + CoA [RHEA:35991] PMID:18772128
  a 1-O-(1Z-alkenyl)-sn-glycero-3-phosphoethanolamine + (9Z)-octadecenoyl-CoA => 1-O-(1Z)-alkenyl-2-(9Z)-octadecenoyl-sn-glycero-3-phosphoethanolamine + CoA [RHEA:37631]
  1-octadecanoyl-sn-glycero-3-phosphoethanolamine + (9Z)-octadecenoyl-CoA => 1-octadecanoyl-2-(9Z-octadecenoyl)-sn-glycero-3-phosphoethanolamine + CoA [RHEA:37523]
  1-(9Z-octadecenoyl)-sn-glycero-3-phosphoethanolamine + (9Z)-octadecenoyl-CoA => 1,2-di-(9Z-octadecenoyl)-sn-glycero-3-phosphoethanolamine + CoA [RHEA:37499]
  1-hexadecanoyl-sn-glycero-3-phosphoethanolamine + (9Z)-octadecenoyl-CoA => 1-hexadecanoyl-2-(9Z-octadecenoyl)-sn-glycero-3-phosphoethanolamine + CoA [RHEA:36015]
  1-(10Z-heptadecenoyl)-sn-glycero-3-phosphoethanolamine + hexadecanoyl-CoA => 1-(10Z-heptadecenoyl)-2-hexadecanoyl-sn-glycero-3-phosphoethanolamine + CoA [RHEA:65128]
  1-(10Z-heptadecenoyl)-sn-glycero-3-phosphoethanolamine + (9Z)-octadecenoyl-CoA => 1-(10Z-heptadecenoyl)-2-(9Z-octadecenoyl)-sn-glycero-3-phosphoethanolamine + CoA [RHEA:65136]
  Regulation: Partially inhibited by thimerosal.
  Location: Endoplasmic reticulum membrane; Multi-pass membrane protein
  Function: Acyltransferase which catalyzes the transfer of an acyl group from an acyl-CoA towards a lysophospholipid producing a phospholipid and participates in the reacylation step of the phospholipid remodeling pathway also known as the Lands cycle (PubMed:18772128). Acts on lysophosphatidylserine (1-acyl-2-hydroxy-sn-glycero-3-phospho-L-serine or LPS) and lysophosphatidylethanolamine (1-acyl-sn-glycero-3-phosphoethanolamine or LPE), and to a lesser extend lysophosphatidylcholine (PubMed:18772128). Prefers oleoyl-CoA as the acyl donor and 1-oleoyl-LPE as acceptor (PubMed:18772128). May play a role in neurite outgrowth during neuronal differentiation (By similarity).
  Evidence for the pathway: experimental (PMID:18772128)
Member: Membrane-bound glycerophospholipid O-acyltransferase 2, gene MBOAT2, UniProt Q6ZWT7, EC 2.3.1.-, 2.3.1.51, 2.3.1.23, 2.3.1.n7
  a 1-acyl-sn-glycero-3-phosphocholine + an acyl-CoA => a 1,2-diacyl-sn-glycero-3-phosphocholine + CoA [RHEA:12937] PMID:18772128
  a 1-acyl-sn-glycero-3-phosphoethanolamine + an acyl-CoA => a 1,2-diacyl-sn-glycero-3-phosphoethanolamine + CoA [RHEA:32995] PMID:18772128
  a 1-acyl-sn-glycero-3-phosphate + an acyl-CoA => a 1,2-diacyl-sn-glycero-3-phosphate + CoA [RHEA:19709] PMID:18772128
  (9Z)-hexadecenoyl-CoA + 1-hexadecanoyl-sn-glycero-3-phosphocholine => 1-hexadecanoyl-2-(9Z-hexadecenoyl)-sn-glycero-3-phosphocholine + CoA [RHEA:37207] PMID:18772128
  1-hexadecanoyl-sn-glycero-3-phosphoethanolamine + (9Z)-octadecenoyl-CoA => 1-hexadecanoyl-2-(9Z-octadecenoyl)-sn-glycero-3-phosphoethanolamine + CoA [RHEA:36015] PMID:18772128
  1-hexadecanoyl-sn-glycero-3-phosphoethanolamine + (9Z)-hexadecenoyl-CoA => 1-hexadecanoyl-2-(9Z)-hexadecenoyl-sn-glycero-3-phosphoethanolamine + CoA [RHEA:37419] PMID:18772128
  1-(9Z-octadecenoyl)-sn-glycero-3-phospho-L-serine + hexadecanoyl-CoA => 1-(9Z)-octadecenoyl-2-hexadecanoyl-sn-glycero-3-phosphoserine + CoA [RHEA:37415] PMID:18772128
  (9Z,12Z)-octadecadienoyl-CoA + 1-hexadecanoyl-sn-glycero-3-phosphocholine => 1-hexadecanoyl-2-(9Z,12Z-octadecadienoyl)-sn-glycero-3-phosphocholine + CoA [RHEA:35995] PMID:18772128
  1-hexadecanoyl-sn-glycero-3-phosphocholine + (9Z)-octadecenoyl-CoA => 1-hexadecanoyl-2-(9Z-octadecenoyl)-sn-glycero-3-phosphocholine + CoA [RHEA:35991] PMID:18772128
  1-hexadecanoyl-sn-glycero-3-phosphate + (9Z)-hexadecenoyl-CoA => 1-hexadecanoyl-2-[(9Z)-hexadec-9-enoyl]-sn-glycero-3-phosphate + CoA [RHEA:37223] PMID:18772128
  1-hexadecanoyl-sn-glycero-3-phosphate + (9Z)-octadecenoyl-CoA => 1-hexadecanoyl-2-(9Z-octadecenoyl)-sn-glycero-3-phosphate + CoA [RHEA:33187] PMID:18772128
  a 1-O-(1Z-alkenyl)-sn-glycero-3-phosphocholine + (9Z)-octadecenoyl-CoA => 1-O-(1Z)-alkenyl-2-(9Z)-octadecenoyl-sn-glycero-3-phosphocholine + CoA [RHEA:37627]
  a 1-O-(1Z-alkenyl)-sn-glycero-3-phosphoethanolamine + (9Z)-octadecenoyl-CoA => 1-O-(1Z)-alkenyl-2-(9Z)-octadecenoyl-sn-glycero-3-phosphoethanolamine + CoA [RHEA:37631]
  1-octadecanoyl-sn-glycero-3-phosphoethanolamine + (9Z)-octadecenoyl-CoA => 1-octadecanoyl-2-(9Z-octadecenoyl)-sn-glycero-3-phosphoethanolamine + CoA [RHEA:37523]
  1-octadecanoyl-sn-glycero-3-phosphocholine + (9Z)-octadecenoyl-CoA => 1-octadecanoyl-2-(9Z-octadecenoyl)-sn-glycero-3-phosphocholine + CoA [RHEA:37519]
  1-(9Z-octadecenoyl)-sn-glycero-3-phosphoethanolamine + (9Z)-octadecenoyl-CoA => 1,2-di-(9Z-octadecenoyl)-sn-glycero-3-phosphoethanolamine + CoA [RHEA:37499]
  Regulation: Partially inhibited by thimerosal.
  Location: Endoplasmic reticulum membrane; Multi-pass membrane protein
  Function: Acyltransferase which catalyzes the transfer of an acyl group from an acyl-CoA to a lysophospholipid leading to the production of a phospholipid and participates in the reacylation step of the phospholipid remodeling pathway also known as the Lands cycle (PubMed:18772128). Catalyzes preferentially the acylation of lysophosphatidylethanolamine (1-acyl-sn-glycero-3-phosphoethanolamine or LPE) and lysophosphatidic acid (LPA) and to a lesser extend lysophosphatidylcholine (LPC) and lysophosphatidylserine (LPS) (PubMed:18772128). Prefers oleoyl-CoA as the acyl donor (PubMed:18772128). May be involved in chondrocyte differentiation (By similarity).
  Evidence for the pathway: experimental (PMID:18772128)
Member: Membrane-bound acylglycerophosphatidylinositol O-acyltransferase MBOAT7, gene MBOAT7, UniProt Q96N66, EC 2.3.1.-
  a 1-acyl-sn-glycero-3-phospho-(1D-myo-inositol) + (5Z,8Z,11Z,14Z)-eicosatetraenoyl-CoA => a 1-acyl-2-(5Z,8Z,11Z,14Z-eicosatetraenoyl)-sn-glycero-3-phospho-(1D-myo-inositol) + CoA [RHEA:37015] PMID:18094042, PMID:18772128
  (5Z,8Z,11Z,14Z)-eicosatetraenoyl-CoA + 1-hexadecanoyl-sn-glycero-3-phosphocholine => 1-hexadecanoyl-2-(5Z,8Z,11Z,14Z-eicosatetraenoyl)-sn-glycero-3-phosphocholine + CoA [RHEA:35999] PMID:18772128
  a 1-acyl-sn-glycero-3-phospho-(1D-myo-inositol) + an acyl-CoA => a 1,2-diacyl-sn-glycero-3-phospho-(1D-myo-inositol) + CoA [RHEA:33195] PMID:18094042, PMID:18772128
  1-octadecanoyl-sn-glycero-3-phospho-(1D-myo-inositol) + (5Z,8Z,11Z,14Z)-eicosatetraenoyl-CoA => 1-octadecanoyl-2-(5Z,8Z,11Z,14Z-eicosatetraenoyl)-sn-glycero-3-phospho-(1D-myo-inositol) + CoA [RHEA:36835]
  Regulation: Activity is inhibited by thimerosal.
  Location: Endoplasmic reticulum membrane; Multi-pass membrane protein
  Function: Acyltransferase which catalyzes the transfer of an acyl group from an acyl-CoA to a lysophosphatidylinositol (1-acylglycerophosphatidylinositol or LPI) leading to the production of a phosphatidylinositol (1,2-diacyl-sn-glycero-3-phosphoinositol or PI) and participates in the reacylation step of the phospholipid remodeling pathway also known as the Lands cycle (PubMed:18094042, PubMed:18772128). Prefers arachidonoyl-CoA as the acyl donor, thus contributing to the regulation of free levels arachidonic acid in cell (PubMed:18094042, PubMed:18772128). In liver, participates in the regulation of triglyceride metabolism through the phosphatidylinositol acyl-chain remodeling regulation (PubMed:32253259).
  Evidence for the pathway: experimental (PMID:18094042, PMID:18772128)
Member: Phospholipase A2 group V, gene PLA2G5, UniProt P39877, EC 3.1.1.4
  a 1,2-diacyl-sn-glycero-3-phosphocholine + H2O => a 1-acyl-sn-glycero-3-phosphocholine + a fatty acid + H(+) [RHEA:15801] PMID:23533611, PMID:8300559
  1-hexadecanoyl-2-(9Z-octadecenoyl)-sn-glycero-3-phosphocholine + H2O => 1-hexadecanoyl-sn-glycero-3-phosphocholine + (9Z)-octadecenoate + H(+) [RHEA:38779] PMID:23533611, PMID:8300559
  1-hexadecanoyl-2-(5Z,8Z,11Z,14Z-eicosatetraenoyl)-sn-glycero-3-phosphocholine + H2O => 1-hexadecanoyl-sn-glycero-3-phosphocholine + (5Z,8Z,11Z,14Z)-eicosatetraenoate + H(+) [RHEA:40427] PMID:23533611, PMID:8300559
  1-hexadecanoyl-2-(9Z,12Z-octadecadienoyl)-sn-glycero-3-phosphoethanolamine + H2O => 1-hexadecanoyl-sn-glycero-3-phosphoethanolamine + (9Z,12Z)-octadecadienoate + H(+) [RHEA:40815] PMID:14998370
  1-hexadecanoyl-2-(5Z,8Z,11Z,14Z-eicosatetraenoyl)-sn-glycero-3-phosphoethanolamine + H2O => 1-hexadecanoyl-sn-glycero-3-phosphoethanolamine + (5Z,8Z,11Z,14Z)-eicosatetraenoate + H(+) [RHEA:40431] PMID:8300559
  1-octadecanoyl-2-(5Z,8Z,11Z,14Z-eicosatetraenoyl)-sn-glycero-3-phospho-(1D-myo-inositol) + H2O => 1-octadecanoyl-sn-glycero-3-phospho-(1D-myo-inositol) + (5Z,8Z,11Z,14Z)-eicosatetraenoate + H(+) [RHEA:41215] PMID:8300559
  1-hexadecanoyl-2-(9Z-octadecenoyl)-sn-glycero-3-phosphoglycerol + H2O => 1-hexadecanoyl-sn-glycero-3-phosphoglycerol + (9Z)-octadecenoate + H(+) [RHEA:44524]
  N-hexadecanoyl-1,2-di-(9Z-octadecenoyl)-sn-glycero-3-phosphoethanolamine + H2O => N-hexadecanoyl-1-(9Z-octadecenoyl)-sn-glycero-3-phosphoethanolamine + (9Z)-octadecenoate + H(+) [RHEA:45424] PMID:14998370
  1'-[1,2-di-(9Z-octadecenoyl)-sn-glycero-3-phospho]-3'-[1-(9Z-octadecenoyl)-sn-glycero-3-phospho]-glycerol + H2O => 1',3'-bis-[1-(9Z-octadecenoyl)-sn-glycero-3-phospho]-glycerol + (9Z)-octadecenoate + H(+) [RHEA:40467] PMID:23533611
  1',3'-bis[1,2-di-(9Z-octadecenoyl)-sn-glycero-3-phospho]-glycerol + H2O => 1'-[1,2-di-(9Z-octadecenoyl)-sn-glycero-3-phospho]-3'-[1-(9Z-octadecenoyl)-sn-glycero-3-phospho]-glycerol + (9Z)-octadecenoate + H(+) [RHEA:40463] PMID:23533611
  Cofactors: Ca(2+)
  Regulation: Activated by cardiolipin.
  Location: Secreted. Cell membrane. Cytoplasmic vesicle, phagosome. Recycling endosome. Golgi apparatus, cis-Golgi network. Golgi apparatus, trans-Golgi network
  Evidence for the pathway: experimental (PMID:25725101)
Member: Phospholipid phosphatase 1, gene PLPP1, UniProt O14494, EC 3.1.3.-, 3.1.3.106, 3.1.3.4, 3.6.1.75
  a 1,2-diacyl-sn-glycero-3-phosphate + H2O => a 1,2-diacyl-sn-glycerol + phosphate [RHEA:27429] PMID:10962286, PMID:9305923, PMID:9607309, PMID:9705349
  1,2-dihexadecanoyl-sn-glycero-3-phosphate + H2O => 1,2-dihexadecanoyl-sn-glycerol + phosphate [RHEA:43236] PMID:9705349
  1,2-di-(9Z-octadecenoyl)-sn-glycero-3-phosphate + H2O => 1,2-di-(9Z-octadecenoyl)-sn-glycerol + phosphate [RHEA:43244] PMID:9305923, PMID:9607309
  a monoacyl-sn-glycero-3-phosphate + H2O => a monoacylglycerol + phosphate [RHEA:46736] PMID:10962286, PMID:9305923, PMID:9607309, PMID:9705349
  (9Z)-octadecenoyl-sn-glycero-3-phosphate + H2O => (9Z-octadecenoyl)-glycerol + phosphate [RHEA:50884] PMID:9305923, PMID:9607309, PMID:9705349
  a 1-acyl-sn-glycero-3-phosphate + H2O => a 1-acyl-sn-glycerol + phosphate [RHEA:33155]
  1-(9Z-octadecenoyl)-sn-glycero-3-phosphate + H2O => 1-(9Z-octadecenoyl)-sn-glycerol + phosphate [RHEA:39835]
  a 1,2-diacyl-sn-glycerol 3-diphosphate + H2O => a 1,2-diacyl-sn-glycero-3-phosphate + phosphate + H(+) [RHEA:27449]
  sphing-4-enine 1-phosphate + H2O => sphing-4-enine + phosphate [RHEA:27518] PMID:17379599, PMID:9705349
  an N-acylsphing-4-enine 1-phosphate + H2O => an N-acylsphing-4-enine + phosphate [RHEA:33743] PMID:9305923, PMID:9705349
  N-(octanoyl)-sphing-4-enine-1-phosphate + H2O => N-octanoylsphing-4-enine + phosphate [RHEA:62040] PMID:9705349
  N-(9Z-octadecenoyl)-ethanolamine phosphate + H2O => N-(9Z-octadecenoyl) ethanolamine + phosphate [RHEA:62160] PMID:9607309
  1-hexadecanoyl-2-(9Z-octadecenoyl)-sn-glycero-3-phosphate + H2O => 1-hexadecanoyl-2-(9Z-octadecenoyl)-sn-glycerol + phosphate [RHEA:41255]
  Regulation: Magnesium-independent phospholipid phosphatase (PubMed:9305923). Insensitive to N-ethylmaleimide (PubMed:9305923). Inhibited by sphingosine, zinc ions and modestly by propanolol (PubMed:9305923, PubMed:9705349). Inhibited by vanadate (PubMed:10962286).
  Location: Cell membrane; Multi-pass membrane protein. Apical cell membrane; Multi-pass membrane protein. Membrane raft; Multi-pass membrane protein. Membrane, caveola; Multi-pass membrane protein
  Evidence for the pathway: experimental (PMID:10962286, PMID:9305923, PMID:9607309, PMID:9705349)
Member: Phospholipid phosphatase 2, gene PLPP2, UniProt O43688, EC 3.1.3.-, 3.1.3.4
  a 1,2-diacyl-sn-glycero-3-phosphate + H2O => a 1,2-diacyl-sn-glycerol + phosphate [RHEA:27429] PMID:16467304, PMID:9607309, PMID:9705349
  1,2-dihexadecanoyl-sn-glycero-3-phosphate + H2O => 1,2-dihexadecanoyl-sn-glycerol + phosphate [RHEA:43236] PMID:9705349
  1,2-di-(9Z-octadecenoyl)-sn-glycero-3-phosphate + H2O => 1,2-di-(9Z-octadecenoyl)-sn-glycerol + phosphate [RHEA:43244] PMID:9607309
  a monoacyl-sn-glycero-3-phosphate + H2O => a monoacylglycerol + phosphate [RHEA:46736] PMID:9607309, PMID:9705349
  (9Z)-octadecenoyl-sn-glycero-3-phosphate + H2O => (9Z-octadecenoyl)-glycerol + phosphate [RHEA:50884] PMID:9607309, PMID:9705349
  sphing-4-enine 1-phosphate + H2O => sphing-4-enine + phosphate [RHEA:27518] PMID:9705349
  an N-acylsphing-4-enine 1-phosphate + H2O => an N-acylsphing-4-enine + phosphate [RHEA:33743] PMID:9705349
  N-(octanoyl)-sphing-4-enine-1-phosphate + H2O => N-octanoylsphing-4-enine + phosphate [RHEA:62040] PMID:9705349
  N-(9Z-octadecenoyl)-ethanolamine phosphate + H2O => N-(9Z-octadecenoyl) ethanolamine + phosphate [RHEA:62160] PMID:9607309
  Regulation: Magnesium-independent phospholipid phosphatase (PubMed:9705349). Insensitive to N-ethylmaleimide (PubMed:9705349). Inhibited by sphingosine, zinc ions and modestly by propanolol (PubMed:9607309, PubMed:9705349).
  Location: Membrane; Multi-pass membrane protein. Cell membrane; Multi-pass membrane protein. Early endosome membrane; Multi-pass membrane protein. Endoplasmic reticulum membrane; Multi-pass membrane protein
  Evidence for the pathway: experimental (PMID:16467304, PMID:9607309, PMID:9705349)
Member: Phospholipid phosphatase 3, gene PLPP3, UniProt O14495, EC 3.1.3.-, 3.1.3.4
  a 1,2-diacyl-sn-glycero-3-phosphate + H2O => a 1,2-diacyl-sn-glycerol + phosphate [RHEA:27429] PMID:9607309, PMID:9705349
  1,2-dihexadecanoyl-sn-glycero-3-phosphate + H2O => 1,2-dihexadecanoyl-sn-glycerol + phosphate [RHEA:43236] PMID:9705349
  1,2-di-(9Z-octadecenoyl)-sn-glycero-3-phosphate + H2O => 1,2-di-(9Z-octadecenoyl)-sn-glycerol + phosphate [RHEA:43244] PMID:9607309
  a monoacyl-sn-glycero-3-phosphate + H2O => a monoacylglycerol + phosphate [RHEA:46736] PMID:9607309, PMID:9705349
  (9Z)-octadecenoyl-sn-glycero-3-phosphate + H2O => (9Z-octadecenoyl)-glycerol + phosphate [RHEA:50884] PMID:9607309, PMID:9705349
  sphing-4-enine 1-phosphate + H2O => sphing-4-enine + phosphate [RHEA:27518] PMID:27694435, PMID:9705349
  an N-acylsphing-4-enine 1-phosphate + H2O => an N-acylsphing-4-enine + phosphate [RHEA:33743] PMID:9705349
  N-(octanoyl)-sphing-4-enine-1-phosphate + H2O => N-octanoylsphing-4-enine + phosphate [RHEA:62040] PMID:9705349
  N-(9Z-octadecenoyl)-ethanolamine phosphate + H2O => N-(9Z-octadecenoyl) ethanolamine + phosphate [RHEA:62160] PMID:9607309
  Regulation: Magnesium-independent phospholipid phosphatase (PubMed:9705349). Insensitive to N-ethylmaleimide (PubMed:9705349). Inhibited by sphingosine, zinc ions and modestly by propanolol (PubMed:9705349).
  Location: Cell membrane; Multi-pass membrane protein. Basolateral cell membrane; Multi-pass membrane protein. Endoplasmic reticulum membrane; Multi-pass membrane protein. Endoplasmic reticulum-Golgi intermediate compartment membrane; Multi-pass membrane protein. Golgi apparatus membrane; Multi-pass membrane protein. Golgi apparatus, trans-Golgi network membrane; Multi-pass membrane protein. Membrane raft; Multi-pass membrane protein
  Evidence for the pathway: experimental (PMID:27694435, PMID:9607309, PMID:9705349)
Member: Phospholipid phosphatase 4, gene PLPP4, UniProt Q5VZY2, EC 3.1.3.4, 3.6.1.75
  a 1,2-diacyl-sn-glycerol 3-diphosphate + H2O => a 1,2-diacyl-sn-glycero-3-phosphate + phosphate + H(+) [RHEA:27449] PMID:17590538
  a 1,2-diacyl-sn-glycero-3-phosphate + H2O => a 1,2-diacyl-sn-glycerol + phosphate [RHEA:27429] PMID:17590538
  1,2-dioctanoyl-sn-glycero-3-diphosphate + H2O => 1,2-dioctanoyl-sn-glycero-3-phosphate + phosphate + H(+) [RHEA:42856] PMID:17590538
  1,2-dioctanoyl-sn-glycero-3-phosphate + H2O => 1,2-dioctanoyl-sn-glycerol + phosphate [RHEA:42860] PMID:17590538
  1-(9Z-octadecenoyl)-sn-glycero-3-phosphate + H2O => 1-(9Z-octadecenoyl)-sn-glycerol + phosphate [RHEA:39835] PMID:17590538
  Regulation: Magnesium-independent phospholipid phosphatase (PubMed:17590538). Inhibited by N-ethylmaleimide (PubMed:17590538).
  Location: Membrane; Multi-pass membrane protein
  Function: Magnesium-independent phospholipid phosphatase with broad substrate specificity (PubMed:17590538). Preferentially catalyzes the conversion of diacylglycerol pyrophosphate into phosphatidate but can also act on phosphatidate and lysophosphatidate (PubMed:17590538). Phospholipid phosphatases are involved in both the synthesis of lipids and the degradation or generation of lipid-signaling molecules like diacylglycerol (PubMed:28851360).
  Evidence for the pathway: experimental (PMID:17590538)
Member: Phospholipid phosphatase 5, gene PLPP5, UniProt Q8NEB5, EC 3.1.3.4, 3.6.1.75
  a 1,2-diacyl-sn-glycerol 3-diphosphate + H2O => a 1,2-diacyl-sn-glycero-3-phosphate + phosphate + H(+) [RHEA:27449] PMID:17590538
  a 1,2-diacyl-sn-glycero-3-phosphate + H2O => a 1,2-diacyl-sn-glycerol + phosphate [RHEA:27429] PMID:17590538
  1,2-dioctanoyl-sn-glycero-3-diphosphate + H2O => 1,2-dioctanoyl-sn-glycero-3-phosphate + phosphate + H(+) [RHEA:42856] PMID:17590538
  1,2-dioctanoyl-sn-glycero-3-phosphate + H2O => 1,2-dioctanoyl-sn-glycerol + phosphate [RHEA:42860] PMID:17590538
  1-(9Z-octadecenoyl)-sn-glycero-3-phosphate + H2O => 1-(9Z-octadecenoyl)-sn-glycerol + phosphate [RHEA:39835] PMID:17590538
  Regulation: Magnesium-independent phospholipid phosphatase (PubMed:17590538). Inhibited by N-ethylmaleimide (PubMed:17590538).
  Location: Cell membrane; Multi-pass membrane protein
  Function: Magnesium-independent phospholipid phosphatase with broad substrate specificity (PubMed:17590538). Preferentially catalyzes the conversion of diacylglycerol pyrophosphate into phosphatidate but can also act on phosphatidate and lysophosphatidate (PubMed:17590538). Phospholipid phosphatases are involved in both the synthesis of lipids and the generation or degradation of lipid-signaling molecules (PubMed:17590538).
  Evidence for the pathway: experimental (PMID:17590538)
